Pathway figure: Neutrophil extracellular traps in cancer progression, metastasis and therapy
Paper: The role of neutrophil extracellular traps in cancer progression, metastasis and therapy. Yue Chen, et al. Exp Hematol Oncol. 2022;11:99. PMC9667637, F2
Possible Homo sapiens genes, matched automatically to the figure's text: CCDC25, TLR9, TLR4, ZEB1

Caption: Molecular mechanisms of NETs in tumor metastasis. HMGB1, released by NETs, promotes tumor metastasis by binding to TLR9 to activate p38/MAPK signaling. HMGB1 also facilitates metastasis by binding to TLR4 or by regulating the degradation of VE-cadherin (CD144), followed by increased expression of EMT-associated genes, ZEB1 and Snail. The NETs component, NE, directly regulates mitochondrial metabolism via the TLR4-p38-PGC1-α pathway and promotes tumor proliferation and metastasis. NETs-derived NE and MMP-9 proteases are required for reactivating dormant cancer cells through degradation of the extracellular matrix (ECM) through the cleavage of laminin. In several cancer cells, NET-DNA directly binds to CCDC25, resulting in tumor metastasis.
